Relations of Homo sapiens 4-pyridoxolactone in PANTHER, through Pathway Commons
The pairs below are inferred automatically from reactions and complexes. Any citations are for those, not for the pair itself.

4-pyridoxolactone is used to produce pyridoxal.